# PKD2L1 (polycystin 2 like 1, transient receptor potential cation channel)

Organism: Homo sapiens
Source: PhosphoSitePlus regulatory sites

Modified sites with a known effect (6):
- C38 palmitoylation: PHGTLRVcTISSTGP | function: activity, induced | note: channel activity regulated independently of phosphorylation | PMID 27754867
- T39 phosphorylation: HGTLRVCtISSTGPL | function: activity, inhibited | note: channel activity regulated independently of palmitoylation | PMID 27754867
- T591 phosphorylation: LKQGYNKtLLRLRLR | function: activity, inhibited | PMID 37193065
- S682 phosphorylation: EIEKLGRsIVSSPQG | function: activity, induced | note: regulates the channel activity | PMID 29230552
- S685 phosphorylation: KLGRSIVsSPQGKSG | function: activity, induced | note: regulates the channel activity | PMID 29230552
- S686 phosphorylation: LGRSIVSsPQGKSGP | function: activity, induced | note: regulates the channel activity | PMID 29230552

Protein type: Channel, cation; Membrane protein, integral; Membrane protein, multi-pass; Motility/polarity/chemotaxis
UniProt: Q9P0L9
